MNXR112898: acetate:[acyl-carrier-protein] ligase (AMP-forming)

Reaction: diphosphate + Acetyl-[acyl-carrier protein] + AMP = acetate + ATP + Acyl-carrier protein
Not balanced or not checked.
Compounds:
- diphosphate (MNXM11; chebi:33019), HO7P2, charge -3, SMILES [H]OP(=O)([O-])OP(=O)([O-])[O-]
- Acetyl-[acyl-carrier protein] (MNXM727673; keggC:C03939), C2H3OS*, charge 0, SMILES [*]SC(C)=O
- AMP (MNXM728294; chebi:456215), C10H12N5O7P, charge -2, SMILES NC1=NC=NC2=C1N=CN2[C@@H]1O[C@H](COP(=O)([O-])[O-])[C@@H](O)[C@H]1O
- acetate (MNXM26; chebi:30089), C2H3O2, charge -1, SMILES CC(=O)[O-]
- ATP (MNXM3; chebi:30616), C10H12N5O13P3, charge -4, SMILES NC1=NC=NC2=C1N=CN2[C@@H]1O[C@H](COP(=O)([O-])OP(=O)([O-])OP(=O)([O-])[O-])[C@@H](O)[C@H]1O
- Acyl-carrier protein (MNXM740694; keggC:C00229), H4S*, charge 0, SMILES [H]S[*]([H])([H])[H]
EC numbers: 6.2.1.35 (acetate--[acyl-carrier protein] ligase)

The same reaction in each source database:
- KEGG R09475 (acetate:[acyl-carrier-protein] ligase (AMP-forming)): ATP + Acetate + Acyl-carrier protein <=> AMP + Diphosphate + Acetyl-[acyl-carrier protein]
